Enhancer of filamentation 1 (gene NEDD9, UniProt Q14511, HMDBP01969, locus 6p25-p24); also called CAS-L, CRK-associated substrate-related protein, Cas scaffolding protein family member 2, CasL, Enhancer of filamentation 1 p55, NEDD-9, Neural precursor cell expressed developmentally down-regulated protein 9, Renal carcinoma antigen NY-REN-12, hEF1, p105

Organism: Homo sapiens
Location: cytoskeleton; spindle; Enhancer of filamentation 1 p55:Cytoplasm
General function: Involved in protein binding
Specific function: Docking protein which plays a central coordinating role for tyrosine-kinase-based signaling related to cell adhesion. May function in transmitting growth control signals between focal adhesions at the cell periphery and the mitotic spindle in response to adhesion or growth factor signals initiating cell proliferation. May play an important role in integrin beta-1 or B cell antigen receptor (BCR) mediated signaling in B- and T-cells. Integrin beta-1 stimulation leads to recruitment of various proteins including CRK, NCK and SHPTP2 to the tyrosine phosphorylated form
Domains: SH3_1 (PF00018), DUF3513 (PF12026), Serine_rich (PF08824)

Associated metabolites
Calcium

References
PMID 14574404, PMID 15489334, PMID 18083107, PMID 10508479, PMID 19534553, PMID 15144186, PMID 12522270, PMID 8668148, PMID 8879209, PMID 9020138, PMID 9360983, PMID 9584194, PMID 9497377, PMID 10502414, PMID 11054566, PMID 11827972